Organism: Arabidopsis thaliana
Source: PlantGSEA

Genes (14):
CLE26, DUF5, DUF9, UPS5, UPS2, DUF2, E13L3, QQS, PDCB1, SPX3, DUF8, PDCB3, HEMD, IAMT1

Set: LEAF_LAMINA
PO:0020039 leaf lamina
Authors: TAIR workers
Collection: PO
